Organism: Homo sapiens

## Subunits
Sororin (CDCA5, UniProt Q96FF9). Regulator of sister chromatid cohesion in mitosis stabilizing cohesin complex association with chromatin. May antagonize the action of WAPAL which stimulates cohesin dissociation from chromatin. Cohesion ensures that chromosome partitioning is accurate in both meiotic and mitotic cells and plays an important role in DNA repair. Required for efficient DNA double-stranded break repair.
Sister chromatid cohesion protein PDS5 homolog A (PDS5A, UniProt Q29RF7). Probable regulator of sister chromatid cohesion in mitosis which may stabilize cohesin complex association with chromatin. May couple sister chromatid cohesion during mitosis to DNA replication. Cohesion ensures that chromosome partitioning is accurate in both meiotic and mitotic cells and plays an important role in DNA repair.
Sister chromatid cohesion protein PDS5 homolog B (PDS5B, UniProt Q9NTI5). Regulator of sister chromatid cohesion in mitosis which may stabilize cohesin complex association with chromatin. May couple sister chromatid cohesion during mitosis to DNA replication. Cohesion ensures that chromosome partitioning is accurate in both meiotic and mitotic cells and plays an important role in DNA repair. Plays a role in androgen-induced proliferative arrest in prostate cells.
Double-strand-break repair protein rad21 homolog (RAD21, UniProt O60216). Cleavable component of the cohesin complex, involved in chromosome cohesion during cell cycle, in DNA repair, and in apoptosis. The cohesin complex is required for the cohesion of sister chromatids after DNA replication. The cohesin complex apparently forms a large proteinaceous ring within which sister chromatids can be trapped. At metaphase-anaphase transition, this protein is cleaved by separase/ESPL1 and dissociates from chromatin, allowing sister chromatids to segregate. The cohesin complex may also play a role in spindle pole assembly during mitosis. Also plays a role in apoptosis, via its cleavage by caspase-3/CASP3 or caspase-7/CASP7 during early steps of apoptosis: the C-terminal 64 kDa cleavage product may act as a nuclear signal to initiate cytoplasmic events involved in the apoptotic pathway.
Structural maintenance of chromosomes protein 1A (SMC1A, UniProt Q14683). Involved in chromosome cohesion during cell cycle and in DNA repair. Central component of cohesin complex. The cohesin complex is required for the cohesion of sister chromatids after DNA replication. The cohesin complex apparently forms a large proteinaceous ring within which sister chromatids can be trapped. At anaphase, the complex is cleaved and dissociates from chromatin, allowing sister chromatids to segregate. The cohesin complex may also play a role in spindle pole assembly during mitosis. Involved in DNA repair via its interaction with BRCA1 and its related phosphorylation by ATM, or via its phosphorylation by ATR. Works as a downstream effector both in the ATM/NBS1 branch and in the ATR/MSH2 branch of S-phase checkpoint.
Structural maintenance of chromosomes protein 3 (SMC3, UniProt Q9UQE7). Central component of cohesin, a complex required for chromosome cohesion during the cell cycle. The cohesin complex may form a large proteinaceous ring within which sister chromatids can be trapped. At anaphase, the complex is cleaved and dissociates from chromatin, allowing sister chromatids to segregate. Cohesion is coupled to DNA replication and is involved in DNA repair. The cohesin complex plays also an important role in spindle pole assembly during mitosis and in chromosomes movement.

Enzyme or complex: Sororin-cohesin complex